Biosynthesis of skyllamycin D, skyllamycin E in Streptomyces anulatus

Organism: Streptomyces anulatus (NCBI taxon 1892)
Biosynthetic class: NRPS, Type I
Locus: CP080029.1, positions 4360500-4484678
Annotation: completeness unknown, quality questionable.

Compounds
- skyllamycin D
- skyllamycin E

Genes, in cluster order
- KZO11_19295 (QYA95646.1; 90 aa, - strand): DUF1876 domain-containing protein
- KZO11_19300 (QYA95647.1; 293 aa, - strand): diacylglycerol kinase
- KZO11_19305 (QYA95648.1; 427 aa, + strand): adenylosuccinate synthase. EC 6.3.4.4
- KZO11_19310 (QYA95649.1; 484 aa, - strand): MFS transporter. predicted role: transport
- KZO11_19315 (QYA99269.1; 116 aa, + strand): helix-turn-helix transcriptional regulator. predicted role: regulatory
- KZO11_19320 (QYA95650.1; 242 aa, + strand): TetR/AcrR family transcriptional regulator. predicted role: regulatory
- KZO11_19325 (QYA95651.1; 479 aa, + strand): MFS transporter. predicted role: transport
- KZO11_19330 (QYA95652.1; 596 aa, + strand): ABC transporter ATP-binding protein/permease. predicted role: transport
- KZO11_19335 (QYA99270.1; 559 aa, + strand): ABC transporter ATP-binding protein/permease. predicted role: transport
- KZO11_19340 (QYA95653.1; 264 aa, - strand): alpha/beta hydrolase. predicted role: biosynthetic, additional; domains PF00561, Abhydrolase_6
- KZO11_19345 (QYA95654.1; 395 aa, - strand): acyl-CoA/acyl-ACP dehydrogenase. predicted role: biosynthetic, additional; domains Acyl-CoA_dh_N, Acyl-CoA_dh_M, Acyl-CoA_dh_1
- KZO11_19350 (QYA95655.1; 383 aa, - strand): acyl-CoA dehydrogenase. predicted role: biosynthetic, additional; domains Acyl-CoA_dh_M, Acyl-CoA_dh_1
- KZO11_19355 (QYA95656.1; 92 aa, - strand): acyl carrier protein. predicted role: biosynthetic, additional; domain order PP-binding
- KZO11_19360 (QYA95657.1; 517 aa, - strand): amino acid adenylation domain-containing protein. predicted role: biosynthetic, additional; domain order AMP-binding
- KZO11_19365 (QYA95658.1; 543 aa, - strand): AMP-binding protein. predicted role: biosynthetic, additional; domain order AMP-binding
- KZO11_19370 (QYA95659.1; 1180 aa, + strand): amino acid adenylation domain-containing protein. predicted role: biosynthetic; domain order PP-binding - Heterocyclization - AMP-binding - PCP
- KZO11_19375 (QYA95660.1; 469 aa, + strand): hypothetical protein
- KZO11_19380 (QYA95661.1; 236 aa, + strand): YqcI/YcgG family protein
- KZO11_19385 (QYA95662.1; 1152 aa, + strand): amino acid adenylation domain-containing protein. predicted role: biosynthetic; domain order Condensation_LCL - AMP-binding - PCP
- KZO11_19390 (QYA95663.1; 1438 aa, + strand): acyltransferase domain-containing protein. predicted role: biosynthetic; domain order PKS_KS(Hybrid-KS) - PKS_AT - PCP
- KZO11_19395 (QYA95664.1; 339 aa, + strand): hypothetical protein. predicted role: biosynthetic, additional
- KZO11_19400 (QYA99271.1; 163 aa, + strand): flavin reductase family protein. predicted role: biosynthetic, additional
- KZO11_19405 (QYA95665.1; 273 aa, + strand): chitinase
- KZO11_19410 (QYA95666.1; 294 aa, + strand): chitinase
- dnaN (KZO11_19415, QYA95667.1; 371 aa, - strand): DNA polymerase III subunit beta. EC 2.7.7.7
- KZO11_19420 (QYA99272.1; 490 aa, + strand): helix-turn-helix domain-containing protein
- KZO11_19425 (QYA99273.1; 247 aa, + strand): LuxR family transcriptional regulator
- KZO11_19430 (QYA99274.1; 255 aa, + strand): LuxR family transcriptional regulator
- KZO11_19435 (QYA95668.1; 284 aa, + strand): helix-turn-helix domain-containing protein. predicted role: regulatory
- KZO11_19440 (QYA95669.1; 647 aa, + strand): transcriptional regulator. predicted role: regulatory
- KZO11_19445 (QYA95670.1; 69 aa, - strand): hypothetical protein
- KZO11_19450 (QYA99275.1; 235 aa, + strand): helix-turn-helix domain-containing protein. predicted role: regulatory
- KZO11_19455 (QYA99276.1; 94 aa, + strand): LysR family transcriptional regulator. predicted role: regulatory
- KZO11_19460 (QYA99277.1; 149 aa, + strand): cobalamin-dependent protein
- KZO11_19465 (QYA95671.1; 438 aa, + strand): methylaspartate mutase
- KZO11_19470 (QYA95672.1; 174 aa, - strand): flavin reductase family protein. predicted role: biosynthetic, additional
- KZO11_19475 (QYA95673.1; 356 aa, - strand): LLM class flavin-dependent oxidoreductase. predicted role: biosynthetic, additional; domain order A-OX
- KZO11_19480 (QYA95674.1; 264 aa, - strand): ABC transporter permease. predicted role: transport
- KZO11_19485 (QYA95675.1; 383 aa, - strand): methyltransferase domain-containing protein. predicted role: biosynthetic, additional
- KZO11_19490 (QYA95676.1; 262 aa, - strand): ABC transporter permease. predicted role: transport
- KZO11_19495 (QYA95677.1; 325 aa, - strand): ATP-binding cassette domain-containing protein. predicted role: transport
- KZO11_19500 (QYA95678.1; 218 aa, + strand): DUF3995 domain-containing protein
- KZO11_19505 (QYA99278.1; 221 aa, - strand): alpha/beta fold hydrolase. predicted role: biosynthetic, additional; domain order Thioesterase
- KZO11_19510 (QYA95679.1; 423 aa, - strand): cytochrome P450. predicted role: biosynthetic, additional; domains p450
- KZO11_19515 (QYA95680.1; 3908 aa, - strand): amino acid adenylation domain-containing protein. predicted role: biosynthetic; domain order NRPS-COM_Nterm - Condensation_DCL - AMP-binding - PCP - Condensation_LCL - AMP-binding - PCP - Epimerization - TIGR01720 - Cglyc - AMP-binding - PCP - Thioesterase
- KZO11_19520 (QYA95681.1; 4728 aa, - strand): amino acid adenylation domain-containing protein. predicted role: biosynthetic; domain order NRPS-COM_Nterm - Cglyc - AMP-binding - PCP - Condensation_LCL - AMP-binding - PCP - Condensation_LCL - AMP-binding - PCP - Condensation_LCL - AMP-binding - PCP - Epimerization - TIGR01720
- KZO11_19525 (QYA95682.1; 4747 aa, - strand): amino acid adenylation domain-containing protein. predicted role: biosynthetic; domain order Condensation_Starter - AMP-binding - PCP - Condensation_LCL - AMP-binding - PCP - Condensation_LCL - AMP-binding - PCP - Condensation_LCL - AMP-binding - PCP - Epimerization - TIGR01720
- KZO11_19530 (QYA95683.1; 555 aa, - strand): NAD(P)/FAD-dependent oxidoreductase. predicted role: biosynthetic, additional
- KZO11_19535 (QYA95684.1; 236 aa, - strand): DsbA family protein
- fabG (KZO11_19540, QYA95685.1; 248 aa, - strand): 3-oxoacyl-[acyl-carrier-protein] reductase. predicted role: biosynthetic, additional; domain order PKS_KR; EC 1.1.1.100
- KZO11_19545 (QYA95686.1; 162 aa, - strand): beta-hydroxyacyl-ACP dehydratase. predicted role: biosynthetic, additional
- KZO11_19550 (QYA95687.1; 148 aa, - strand): hypothetical protein
- KZO11_19555 (QYA99279.1; 82 aa, - strand): acyl carrier protein. predicted role: biosynthetic, additional; domain order PP-binding
- KZO11_19560 (QYA95688.1; 367 aa, - strand): 3-oxoacyl-ACP synthase. predicted role: biosynthetic, additional; domains t2fas, ketoacyl-synt
- KZO11_19565 (QYA95689.1; 346 aa, - strand): thioesterase family protein
- KZO11_19570 (QYA95690.1; 296 aa, - strand): alpha/beta hydrolase. predicted role: biosynthetic, additional; domains Abhydrolase_6, PF00561
- KZO11_19575 (QYA95691.1; 320 aa, - strand): 3-oxoacyl-ACP synthase. predicted role: biosynthetic, additional; domains ketoacyl-synt
- KZO11_19580 (QYA95692.1; 377 aa, - strand): 3-oxoacyl-ACP synthase. predicted role: biosynthetic; domain order PKS_KS(Iterative-KS)
- KZO11_19585 (QYA95693.1; 418 aa, - strand): beta-ketoacyl-[acyl-carrier-protein] synthase family protein. predicted role: biosynthetic, additional; domain order PKS_KS(Iterative-KS)
- KZO11_19590 (QYA95694.1; 84 aa, - strand): acyl carrier protein. predicted role: biosynthetic, additional; domain order PP-binding
- KZO11_19595 (QYA95695.1; 73 aa, + strand): MbtH family protein. predicted role: biosynthetic, additional
- KZO11_19600 (QYA95696.1; 653 aa, - strand): AarF/ABC1/UbiB kinase family protein
- KZO11_19605 (QYA95697.1; 305 aa, - strand): ACP S-malonyltransferase. predicted role: biosynthetic, additional; domain order PKS_AT
- KZO11_19610 (QYA95698.1; 347 aa, + strand): polyprenyl synthetase family protein. predicted role: biosynthetic, additional
- KZO11_19615 (QYA95699.1; 515 aa, + strand): acyl-CoA carboxylase subunit beta. predicted role: biosynthetic, additional
- KZO11_19620 (QYA95700.1; 70 aa, + strand): acyl-CoA carboxylase subunit epsilon
- KZO11_19625 (QYA95701.1; 478 aa, - strand): FG-GAP repeat protein
- KZO11_19630 (QYA95702.1; 78 aa, - strand): DUF397 domain-containing protein
- KZO11_19635 (QYA95703.1; 278 aa, - strand): helix-turn-helix transcriptional regulator
- KZO11_19640 (QYA95704.1; 135 aa, + strand): hypothetical protein
- KZO11_19645 (QYA95705.1; 205 aa, - strand): GNAT family N-acetyltransferase. EC 2.3.1.-
- KZO11_19650 (QYA95706.1; 218 aa, + strand): DsbA family oxidoreductase
- KZO11_19655 (QYA95707.1; 361 aa, + strand): NADH:flavin oxidoreductase. predicted role: biosynthetic, additional
- KZO11_19660 (QYA95708.1; 159 aa, + strand): nucleoside deaminase
- KZO11_19665 (QYA95709.1; 106 aa, + strand): multidrug efflux SMR transporter
- KZO11_19670 (QYA95710.1; 137 aa, + strand): multidrug efflux SMR transporter

References: PMID 34490774, doi:10.1021/acs.jnatprod.1c00547